MNXR171525: [methyl-Co(III) tetramethylammonium-specific corrinoid protein]:coenzyme M methyltransferase

Reaction: Co(I)-[tetramethylammonium-specific corrinoid protein] + methyl-coenzyme M = methyl-Co(III)-[tetramethylammonium-specific corrinoid protein] + coenzyme M
Not balanced or not checked.
Compounds:
- Co(I)-[tetramethylammonium-specific corrinoid protein] (MNXM1091085; rheaG:15462)
- methyl-coenzyme M (MNXM671; chebi:58286), C3H7O3S2, charge -1, SMILES CSCCS(=O)(=O)[O-]
- methyl-Co(III)-[tetramethylammonium-specific corrinoid protein] (MNXM1091086; rheaG:15463)
- coenzyme M (MNXM399; chebi:58319), C2H5O3S2, charge -1, SMILES O=S(=O)([O-])CCS
EC numbers: 2.1.1.253 ([methyl-Co(III) tetramethylammonium-specific corrinoid protein]:coenzyme M methyltransferase)

The same reaction in each source database:
- Rhea 60576: methyl-Co(III)-[tetramethylammonium-specific corrinoid protein] + coenzyme M = Co(I)-[tetramethylammonium-specific corrinoid protein] + methyl-coenzyme M + H(+)
